Organism: Homo sapiens
Category: Physiological

Description
Olfaction is the chemosensory process responsible for detecting airborne, volatile compounds at very low concentrations. The OR2AG1 (Olfactory Receptor 2AG1) gene encodes a specific G-protein-coupled receptor (GPCR) that participates in this detection process. OR2AG1 is expressed on the cilia of olfactory sensory neurons within the olfactory epithelium of the nasal cavity. When odorant molecules enter the nasal cavity and dissolve in the mucus layer, specific odorants bind to the OR2AG1 receptor. This binding activates the olfactory G-protein (Golf), which stimulates adenylate cyclase, leading to the production of cyclic AMP (cAMP). The elevated cAMP concentration opens cyclic nucleotide–gated ion channels, allowing sodium (Na⁺) and calcium (Ca²⁺) ions to enter the neuron. The influx of these ions depolarizes the cell membrane. If this depolarization reaches threshold, it triggers an action potential that travels along the olfactory nerve to the olfactory bulb, where it is processed and transmitted to higher brain regions, such as the olfactory cortex. There, the pattern of OR2AG1 activation contributes to the brain’s interpretation of a distinct odor. OR2AG1 has been shown to respond to certain odorant molecules, including those with green, citrus-like, or herbal characteristics, indicating its role in detecting specific subsets of volatile compounds within complex odor mixtures.

Proteins
Guanine nucleotide-binding protein G(olf) subunit alpha (GNAL, P38405); Adenylate cyclase type 3 (ADCY3, O60266); Cyclic nucleotide-gated cation channel beta-1 (CNGB1, Q14028)

Genes in the diagram
CLCA1, OR2AG1, GNB1, GNG2

Compounds and other labels in the diagram
Calcium; Chloride ion; Guanosine diphosphate adenosine; Guanosine triphosphate; Sodium; Triphosphate

References
PMID 11826268, PMID 16269360, PMID 39167717, PMID 27540365, PMID 27108799, PMID 3095147, PMID 16710414, PMID 10833460, PMID 17974005

Pathway: Olfactory Transduction OR2AG1 (SMP0713866)